MNXR150184: 1-Hydroxyhexane-1,2,6-tricarboxylate:NAD+ oxidoreductase (decarboxylating)

Reaction: NADH (MNXM10) + CO2 (MNXM13) + 2-oxosuberate (MNXM2930) = 1-Hydroxyhexane-1,2,6-tricarboxylate (MNXM726969) + NAD(+) (MNXM8)
Not balanced or not checked.
Compounds:
- NADH (MNXM10; chebi:57945), C21H27N7O14P2, charge -2, SMILES NC(=O)C1=CN([C@@H]2O[C@H](COP(=O)([O-])OP(=O)([O-])OC[C@H]3O[C@@H](N4C=NC5=C4N=CN=C5N)[C@H](O)[C@@H]3O)[C@@H](O)[C@H]2O)C=CC1
- CO2 (MNXM13; chebi:16526), CO2, charge 0, SMILES O=C=O
- 2-oxosuberate (MNXM2930; chebi:177882), C8H10O5, charge -2, SMILES O=C([O-])CCCCCC(=O)C(=O)[O-]
- 1-Hydroxyhexane-1,2,6-tricarboxylate (MNXM726969; seedM:cpd16404)
- NAD(+) (MNXM8; chebi:57540), C21H26N7O14P2, charge -1, SMILES NC(=O)C1=CC=C[N+]([C@@H]2O[C@H](COP(=O)([O-])OP(=O)([O-])OC[C@H]3O[C@@H](N4C=NC5=C4N=CN=C5N)[C@H](O)[C@@H]3O)[C@@H](O)[C@H]2O)=C1
EC numbers: 1.1.1.-

The same reaction in each source database:
- ModelSEED rxn11746 (1-Hydroxyhexane-1,2,6-tricarboxylate:NAD+ oxidoreductase (decarboxylating); 1-Hydroxyhexane-1,2,6-tricarboxylate:NAD+ oxidoreductase; R08215): NAD + 1-Hydroxyhexane-1,2,6-tricarboxylate = NADH + CO2 + 2-Oxosuberate
